A pathway curated in 1 organisms.

Members:
- Alcohol dehydrogenase 1 (EC 1.1.1.1), 1 protein: a primary alcohol + NAD(+) = an aldehyde + NADH + H(+); a secondary alcohol + NAD(+) = a ketone + NADH + H(+)

Pathway: ethanol biosynthesis via fermentation pathway (alcohol metabolism).
